EC 1.1.1.28: D-lactate dehydrogenase (BRENDA) (part 2 of 6)

Protein in Lactobacillus delbrueckii subsp. bulgaricus: studied in [Garvie 1980, Le Bras 1991, Kochhar 1992a, Kochhar 1992b, Kochhar 2000, Nessler 1994, Kochhar 1992c, Sheng 2014, Zheng 2013, Lawton 2018]; ldhA (P26297) [Razeto 2002, Wang 2014]; ldhA (P26297), Ldb1010 (Q1GAA2) [Huang 2017]
Reaction and mechanism in Lactobacillus delbrueckii subsp. bulgaricus: (R)-lactate + NAD+ = pyruvate + NADH + H+ (substrate binding model) [Razeto 2002]
Natural substrates and products in Lactobacillus delbrueckii subsp. bulgaricus: (R)-lactate + NAD+ -> pyruvate + NADH [Garvie 1980, Le Bras 1991, Kochhar 1992a, Kochhar 1992b, Kochhar 2000, Nessler 1994, Kochhar 1992c]; pyruvate + NADH + H+ <=> (R)-lactate + NAD+ [Wang 2014, Zheng 2013]; (R)-lactate + NAD+ <=> pyruvate + NADH + H+ [Zheng 2013]
Substrates and products in Lactobacillus delbrueckii subsp. bulgaricus: oxaloacetate + NADH -> malate + NAD+ [Kochhar 1992b, Kochhar 1992c]; bromopyruvate + NADH -> 3-bromo-2-hydroxypropanoate + NAD+ [Kochhar 1992c]; glyoxylate + NADH -> hydroxyacetic acid + NAD+ [Kochhar 1992c]; (R)-lactate + NAD+ <=> pyruvate + NADH [Razeto 2002]; pyruvate + NADH + H+ <=> (R)-lactate + NAD+ [Razeto 2002]; 2-oxo-4-phenylbutyric acid + NADH + H+ -> (R)-2-hydroxy-4-phenylbutyric acid + NAD+ [Sheng 2014]; 2-oxobutyrate + NADH + H+ -> 2-hydroxybutyrate + NAD+ [Zheng 2013]; 2-oxovalerate + NADH + H+ -> 2-hydroxyvalerate + NAD+ [Zheng 2013]; residues Tyr52 and Phe299 are mainly responsible for hindering larger substrates because of their short distance from the side chain of 2-oxocarboxylic acids and their steric orientation in the wild-type enzyme. Substrate specificity and enantioselectivity of D-nLDH and DnLDH mutants, overview [Zheng 2013]; phenylpyruvate + NADH + H+ -> D-phenyllactate + NAD+ [Zheng 2013]
Cofactors in Lactobacillus delbrueckii subsp. bulgaricus: NAD+ [Garvie 1980, Nessler 1994, Razeto 2002, Wang 2014, Sheng 2014, Zheng 2013]; NADH [Garvie 1980, Razeto 2002, Wang 2014, Zheng 2013]
Inhibitors (-) in Lactobacillus delbrueckii subsp. bulgaricus: ADP [Garvie 1980]; ATP [Garvie 1980]; iodoacetamide [Garvie 1980]; iodoacetate [Garvie 1980]; oxamate [Garvie 1980]; oxygen (Ldb0101 activity is down-regulated by oxygen) [Huang 2017]
KM in Lactobacillus delbrueckii subsp. bulgaricus: 0.05 mM for NADH [Le Bras 1991]; 1 mM for pyruvate [Le Bras 1991]; 1.5-1.6 mM for pyruvate (recombinant and wild-type enzyme) [Kochhar 1992b]; 7.5-9 mM for oxaloacetate (recombinant and wild-type enzyme) [Kochhar 1992b]; 1.5 mM for pyruvate [Kochhar 1992c]; 7 mM for oxaloacetate [Kochhar 1992c]; 10 mM for Bromopyruvate [Kochhar 1992c]; 100 mM for glyoxylate [Kochhar 1992c]; 0.3 mM for pyruvate (pH 6.5, 30°C, recombinant enzyme) [Wang 2014]; 0.27 mM for phenylpyruvate (pH 7.4, 37°C, recombinant His-taged mutant Y52L) [Zheng 2013]; 0.32 mM for phenylpyruvate (pH 7.4, 37°C, recombinant His-taged mutant F299Y) [Zheng 2013]; 1.4 mM for phenylpyruvate (pH 7.4, 37°C, recombinant His-taged mutant Y52L/F299Y) [Zheng 2013]; 11.4 mM for phenylpyruvate (pH 7.4, 37°C, recombinant His-taged wild-type enzyme) [Zheng 2013]
kcat in Lactobacillus delbrueckii subsp. bulgaricus: 235.5 s-1 for pyruvate (pH 6.5, 30°C, recombinant enzyme) [Wang 2014]; 1.8 s-1 for phenylpyruvate (pH 7.4, 37°C, recombinant His-taged mutant F299Y) [Zheng 2013]; 11.3 s-1 for phenylpyruvate (pH 7.4, 37°C, recombinant His-taged wild-type enzyme) [Zheng 2013]; 1447 s-1 for phenylpyruvate (pH 7.4, 37°C, recombinant His-taged mutant Y52L/F299Y) [Zheng 2013]; 2013 s-1 for phenylpyruvate (pH 7.4, 37°C, recombinant His-taged mutant Y52L) [Zheng 2013]
kcat/KM in Lactobacillus delbrueckii subsp. bulgaricus: 7900 mM-1 s-1 for pyruvate (pH 6.5, 30°C, recombinant enzyme) [Wang 2014]; 1 mM-1 s-1 for phenylpyruvate (pH 7.4, 37°C, recombinant His-taged wild-type enzyme) [Zheng 2013]; 5.7 mM-1 s-1 for phenylpyruvate (pH 7.4, 37°C, recombinant His-taged mutant F299Y) [Zheng 2013]; 1000 mM-1 s-1 for phenylpyruvate (pH 7.4, 37°C, recombinant His-taged mutant Y52L/F299Y) [Zheng 2013]; 7500 mM-1 s-1 for phenylpyruvate (pH 7.4, 37°C, recombinant His-taged mutant Y52L) [Zheng 2013]
Specific activity in Lactobacillus delbrueckii subsp. bulgaricus: 2.2 µmol/min/mg [Le Bras 1991]; 1950-2100 µmol/min/mg [Kochhar 1992b]; 8.3 µmol/min/mg (crude enzyme, pyruvate reduction in vivo activity, pH 6.5, 30°C) [Wang 2014]
Function in Lactobacillus delbrueckii subsp. bulgaricus: ldhD transcription levels are higher than those of ldhL, EC 1.1.1.27 [Wang 2014]
Source tissue in Lactobacillus delbrueckii subsp. bulgaricus: strain DSM 20081 is a D-lactic acid producer producing D-lactic acid at an optical purity of 98% [Wang 2014]
Variants in Lactobacillus delbrueckii subsp. bulgaricus: D259N (56fold reduction in kcat, 5fold lowering of Km, shifting of the enzymatic activity profile towards the acidic range by two units) [Kochhar 2000]; H205K (125-fold reduction in Kcat) [Kochhar 2000]; H296K (no significant change) [Kochhar 2000]; H303K (Km for pyruvate increased fourfold) [Kochhar 2000]; E264G (shift of 2 units in optimal pH toward the acidic range) [Kochhar 1992c]; H296K (no significant changes in kcat or Km value, shift of optimum pH value from 7.0-7.5 to 6) [Razeto 2002]; Y52L/F299Y (the mutant shows a specific activity that is 233.2-312.3fold higher than that of the wild type recombinant enzyme) [Sheng 2014]; F299Y (site-directed mutagenesis) [Zheng 2013]; highly stereoselective biosynthesis of (R)-alpha-hydroxy carboxylic acids through rationally re-designed mutation of D-lactate dehydrogenase, asymmetric reduction of a homologous series of alpha-keto carboxylic acids such as phenylpyruvic acid, 2-oxobutyric acid, 2-oxovaleric acid, beta-hydroxypyruvate, overview. Compared with wild-type D-nLDH, the Y52L mutant D-nLDH shows elevated activities toward unnatural substrates especially with large substitutes at C-3. By the biocatalysis combined with a formate dehydrogenase for in situ generation of NADH, the corresponding (R)-alpha-hydroxy carboxylic acids can be produced at high yields and highly optical purity. Production of chiral (R)-phenyllactic acid. 50 mM PPA is completely reduced to (R)-phenyllactate in 90 min with a high yield of 99.0% and a highly optical purity (99.9% e.e.) by the engineered coupled production system. Activties of the F299Y mutant are similar to the wild-type enzyme [Zheng 2013]; Y52L (site-directed mutagenesis) [Zheng 2013]; Y52L/F299Y (site-directed mutagenesis) [Zheng 2013]
Subunits in Lactobacillus delbrueckii subsp. bulgaricus: dimer (2 * 37000, SDS-PAGE) [Le Bras 1991, Kochhar 1992a, Kochhar 1992b]
Molecular weight in Lactobacillus delbrueckii subsp. bulgaricus: 37000 Da (2 * 37000, SDS-PAGE) [Le Bras 1991, Kochhar 1992a, Kochhar 1992b]; 75000 Da (gel filtration) [Le Bras 1991]
pH optimum in Lactobacillus delbrueckii subsp. bulgaricus: 7.5-8 [Kochhar 1992a]; 7-7.5 [Kochhar 1992b]; 7.5 [Kochhar 1992c]; 6 (mutant H296K) [Razeto 2002]; 7-7.5 (wild-type) [Razeto 2002]; 6.5 (recombinant enzyme, pyruvate reduction assay at) [Wang 2014]; 6.5 [Sheng 2014]; 7.5 (assay at, 2-oxoacid reduction activity) [Zheng 2013]
Temperature optimum in Lactobacillus delbrueckii subsp. bulgaricus: 35 °C [Wang 2014]; 37 °C (assay at, 2-oxoacid reduction activity) [Zheng 2013]
Crystal structure in Lactobacillus delbrueckii subsp. bulgaricus: crystals belong to the orthorhombic space group, diffract beyond 3.0 A resolution [Nessler 1994]
Cloning in Lactobacillus delbrueckii subsp. bulgaricus: expression in Escherichia coli [Kochhar 1992b, Kochhar 1992c, Huang 2017]; gene ldhD, quantitative enzyme realtime PCR expression analysis during ferentation, recombinant expression of His-tagged enzyme in Escherichia coli strain BL21(DE3) [Wang 2014]; expressed in Escherichia coli BL21(DE3) cells [Sheng 2014]; gene ldhD, recombinant expression of His-tagged wild-type and mutant enzymes in Escherichia coli strain BL21(DE3) [Zheng 2013]
Purification in Lactobacillus delbrueckii subsp. bulgaricus: recombinant His-tagged enzyme from Escherichia coli strain BL21(DE3) by nickel affinity chromatography [Wang 2014]; recombinant His-tagged wild-type and mutant enzymes from Escherichia coli strain BL21(DE3) to homogeneity by nickel affinity chromatgraphy [Zheng 2013]
Application in Lactobacillus delbrueckii subsp. bulgaricus: synthesis (recombinant Escherichia coli expressing Ldb0101 achieves a D-lactate concentration of 949.6 mg/l under aerobic and 1.94 g/l under anaerobic conditions, respectively) [Huang 2017]; synthesis (recombinant Escherichia coli expressing Ldb1010 achieves a D-lactate concentration of 850 mg/l) [Huang 2017]; protocol for undergraduate molecular biology and biochemistry laboratory courses spanning two semesters that is organized around the LdhA gene from the yogurt-fermenting bacterium Lactobacillus bulgaricus, using commercially available yogurt. Curriculum starts with cloning the LdhA gene into a prokaryotic expression vector, followed by mRNA isolation and characterization of recombinant gene expression levels using RT-PCR. The biochemistry module begins with overexpression of the cloned LdhA gene and guides students through the process of affinity purification, biochemical characterization of the purified LdhA protein, and analysis of enzyme kinetics using various substrates and an inhibitor, concluding with a guided inquiry investigation of structure-function relationships in the three-dimensional structure of LdhA using molecular visualization software [Lawton 2018]
Names used in Lactobacillus delbrueckii subsp. bulgaricus: D-nLDH [Wang 2014, Sheng 2014, Zheng 2013]; ldhd [Wang 2014]; NAD-dependent D-lactate dehydrogenase [Wang 2014, Sheng 2014, Zheng 2013]; ldb0101 [Huang 2017]; Ldb1010 [Huang 2017]; LdhA [Huang 2017]

Protein in Fusobacterium nucleatum subsp. nucleatum: FN0511 (Q8RG11) (strain JCM 8532) [Furukawa 2014]; FN0511 (Q8RG11) [Furukawa 2018]
Reaction and mechanism in Fusobacterium nucleatum subsp. nucleatum: (R)-lactate + NAD+ = pyruvate + NADH + H+ (allosteric mechanism) [Furukawa 2014]
Natural substrates and products in Fusobacterium nucleatum subsp. nucleatum: (R)-lactate + NAD+ <=> pyruvate + NADH + H+ [Furukawa 2014]
Substrates and products in Fusobacterium nucleatum subsp. nucleatum: 2-oxobutyrate + NADH + H+ <=> 2-hydroxybutyrate + NAD+ [Furukawa 2014]; 2-oxocaproate + NADH + H+ <=> 2-hydroxycaproate + NAD+ [Furukawa 2014]; 2-oxoisocaproate + NADH + H+ <=> 2-hydroxyisocaproate + NAD+ [Furukawa 2014]; 2-oxoisovalerate + NADH + H+ <=> 2-hydroxyisovalerate + NAD+ [Furukawa 2014]; 2-oxovalerate + NADH + H+ <=> 2-hydroxyvalerate + NAD+ [Furukawa 2014]; glyoxylate + NADH + H+ <=> hydroxyacetate + NAD+ [Furukawa 2014]; hydroxypyruvate + NADH + H+ <=> glycerate + NAD+ [Furukawa 2014]; the enzyme FNLDH exhibits a broad substrate specificity toward hydrophobic 2-oxoacids such as 2-oxobutyrate and 2-oxovalerate. Poor activity with hydroxyphenylpyruvate and 2-oxoisovalerate [Furukawa 2014]; oxaloacetate + NADH + H+ <=> malate + NAD+ [Furukawa 2014]; phenylpyruvate + NADH + H+ <=> D-phenyllactate + NAD+ [Furukawa 2014]; pyruvate + NADH + H+ <=> (R)-lactate + NAD+ [Furukawa 2014]
Cofactors in Fusobacterium nucleatum subsp. nucleatum: NAD+ [Furukawa 2014]; NADH [Furukawa 2014]
Metals and ions in Fusobacterium nucleatum subsp. nucleatum: Mg2+ (activates) [Furukawa 2014]
Activators (+) in Fusobacterium nucleatum subsp. nucleatum: fructose 1,6-bisphosphate (required) [Furukawa 2014]
Inhibitors (-) in Fusobacterium nucleatum subsp. nucleatum: oxaloacetate [Furukawa 2014]; oxamate (inhibits the catalytic reaction of FNLDH competitively with pyruvate, but markedly enhances the enzyme reaction at low concentration through canceling of the apparent homotropic cooperativity at pH 8.0) [Furukawa 2014]; phenylpyruvate [Furukawa 2014]
Ki in Fusobacterium nucleatum subsp. nucleatum: inhibition kinetics [Furukawa 2014]; 23 mM for phenylpyruvate (pH 7.0, 30°C, recombinant enzyme) [Furukawa 2014]; 140 mM for oxaloacetate (pH 7.0, 30°C, recombinant enzyme) [Furukawa 2014]
KM in Fusobacterium nucleatum subsp. nucleatum: kinetics and allosteric mechanism of D-LDHs, overview. The enzyme shows a hyperbolic shaped pyruvate saturation curve below pH 6.5, and shows positive cooperativity in the pyruvate saturation curve above pH 7.5 [Furukawa 2014]; 0.022 mM for NADH (pH 7.0, 30°C, recombinant enzyme) [Furukawa 2014]; 0.028 mM for NADH (pH 8.0, 30°C, recombinant enzyme, with fructose 1,6-bisphosphate) [Furukawa 2014]; 0.031 mM for NADH (pH 8.0, 30°C, recombinant enzyme, with Mg2+) [Furukawa 2014]; 0.036 mM for NADH (pH 8.0, 30°C, recombinant enzyme) [Furukawa 2014]; 0.31 mM for 2-oxobutyrate (pH 7.0, 30°C, recombinant enzyme) [Furukawa 2014]; 0.34 mM for pyruvate (pH 7.0, 30°C, recombinant enzyme) [Furukawa 2014]; 0.68 mM for 2-oxovalerate (pH 7.0, 30°C, recombinant enzyme) [Furukawa 2014]; 1.2 mM for pyruvate (pH 8.0, 30°C, recombinant enzyme, with Mg2+) [Furukawa 2014]; 1.7 mM for pyruvate (pH 8.0, 30°C, recombinant enzyme, with fructose 1,6-bisphosphate) [Furukawa 2014]; 2.5 mM for pyruvate (pH 8.0, 30°C, recombinant enzyme) [Furukawa 2014]; 2.5 mM for oxaloacetate (pH 7.0, 30°C, recombinant enzyme) [Furukawa 2014]; 2.6 mM for 2-oxocaproate (pH 7.0, 30°C, recombinant enzyme) [Furukawa 2014]; 3.5 mM for 2-oxoisovalerate (pH 7.0, 30°C, recombinant enzyme) [Furukawa 2014]; 3.8 mM for 2-oxoisocaproate (pH 7.0, 30°C, recombinant enzyme) [Furukawa 2014]; 11 mM for phenylpyruvate (pH 7.0, 30°C, recombinant enzyme) [Furukawa 2014]; 18 mM for glyoxylate (pH 7.0, 30°C, recombinant enzyme) [Furukawa 2014]; 18 mM for Hydroxypyruvate (pH 7.0, 30°C, recombinant enzyme) [Furukawa 2014]
kcat in Fusobacterium nucleatum subsp. nucleatum: 11 s-1 for glyoxylate (pH 7.0, 30°C, recombinant enzyme) [Furukawa 2014]; 80 s-1 for pyruvate (pH 7.0, 30°C, recombinant enzyme) [Furukawa 2014]; 80 s-1 for oxaloacetate (pH 7.0, 30°C, recombinant enzyme) [Furukawa 2014]; 80 s-1 for NADH (pH 8.0, 30°C, recombinant enzyme, with fructose 1,6-bisphosphate) [Furukawa 2014]; 80 s-1 for pyruvate (pH 8.0, 30°C, recombinant enzyme, with Mg2+) [Furukawa 2014]; 87 s-1 for pyruvate (pH 8.0, 30°C, recombinant enzyme) [Furukawa 2014]; 90 s-1 for NADH (pH 8.0, 30°C, recombinant enzyme) [Furukawa 2014]; 98 s-1 for NADH (pH 7.0, 30°C, recombinant enzyme) [Furukawa 2014]; 100 s-1 for pyruvate (pH 8.0, 30°C, recombinant enzyme, with fructose 1,6-bisphosphate) [Furukawa 2014]; 110 s-1 for NADH (pH 8.0, 30°C, recombinant enzyme, with Mg2+) [Furukawa 2014]; 120 s-1 for phenylpyruvate (pH 7.0, 30°C, recombinant enzyme) [Furukawa 2014]; 120 s-1 for 2-oxoisovalerate (pH 7.0, 30°C, recombinant enzyme) [Furukawa 2014]; 140 s-1 for 2-oxobutyrate (pH 7.0, 30°C, recombinant enzyme) [Furukawa 2014]; 140 s-1 for 2-oxovalerate (pH 7.0, 30°C, recombinant enzyme) [Furukawa 2014]; 160 s-1 for Hydroxypyruvate (pH 7.0, 30°C, recombinant enzyme) [Furukawa 2014]; 200 s-1 for 2-oxoisocaproate (pH 7.0, 30°C, recombinant enzyme) [Furukawa 2014]; 230 s-1 for 2-oxocaproate (pH 7.0, 30°C, recombinant enzyme) [Furukawa 2014]
kcat/KM in Fusobacterium nucleatum subsp. nucleatum: 0.7 mM-1 s-1 for glyoxylate (pH 7.0, 30°C, recombinant enzyme) [Furukawa 2014]; 8.7 mM-1 s-1 for Hydroxypyruvate (pH 7.0, 30°C, recombinant enzyme) [Furukawa 2014]; 11 mM-1 s-1 for phenylpyruvate (pH 7.0, 30°C, recombinant enzyme) [Furukawa 2014]; 31 mM-1 s-1 for oxaloacetate (pH 7.0, 30°C, recombinant enzyme) [Furukawa 2014]; 35 mM-1 s-1 for pyruvate (pH 8.0, 30°C, recombinant enzyme) [Furukawa 2014]; 35 mM-1 s-1 for 2-oxoisovalerate (pH 7.0, 30°C, recombinant enzyme) [Furukawa 2014]; 53 mM-1 s-1 for 2-oxoisocaproate (pH 7.0, 30°C, recombinant enzyme) [Furukawa 2014]; 60 mM-1 s-1 for pyruvate (pH 8.0, 30°C, recombinant enzyme, with fructose 1,6-bisphosphate) [Furukawa 2014]; 65 mM-1 s-1 for pyruvate (pH 8.0, 30°C, recombinant enzyme, with Mg2+) [Furukawa 2014]; 87 mM-1 s-1 for 2-oxocaproate (pH 7.0, 30°C, recombinant enzyme) [Furukawa 2014]; 200 mM-1 s-1 for 2-oxovalerate (pH 7.0, 30°C, recombinant enzyme) [Furukawa 2014]; 230 mM-1 s-1 for pyruvate (pH 7.0, 30°C, recombinant enzyme) [Furukawa 2014]; 440 mM-1 s-1 for 2-oxobutyrate (pH 7.0, 30°C, recombinant enzyme) [Furukawa 2014]; 2500 mM-1 s-1 for NADH (pH 8.0, 30°C, recombinant enzyme) [Furukawa 2014]; 2800 mM-1 s-1 for NADH (pH 8.0, 30°C, recombinant enzyme, with fructose 1,6-bisphosphate) [Furukawa 2014]; 3700 mM-1 s-1 for NADH (pH 8.0, 30°C, recombinant enzyme, with Mg2+) [Furukawa 2014]; 4400 mM-1 s-1 for NADH (pH 7.0, 30°C, recombinant enzyme) [Furukawa 2014]
Function in Fusobacterium nucleatum subsp. nucleatum: evolution (although both types of enzymes, NAD-dependent D- and L-lactate dehydrogenases (D-LDH, EC 1.1.1.28; and L-LDH, EC 1.1.1.27) catalyze identical reactions except for the distinct chirality of the lactate product, they are evolutionarily distinct from each other. Allosteric mechanism of D-LDHs, overview) [Furukawa 2014]; metabolism (the enzyme acts at the last step of the glycolytic pathway under anaerobic conditions) [Furukawa 2014]
Subunits in Fusobacterium nucleatum subsp. nucleatum: homotetramer (4 * 40000, about, sequence calculation) [Furukawa 2014]
Molecular weight in Fusobacterium nucleatum subsp. nucleatum: 40000 Da (4 * 40000, about, sequence calculation) [Furukawa 2014]; 160000 Da (recombinant His-tagged enzyme, gel filtration) [Furukawa 2014]
pH optimum in Fusobacterium nucleatum subsp. nucleatum: 7-8 (assay at) [Furukawa 2014]
Temperature optimum in Fusobacterium nucleatum subsp. nucleatum: 30 °C (assay at) [Furukawa 2014]
pH stability in Fusobacterium nucleatum subsp. nucleatum: 5-8.5 (purified recombinant His-tagged enzyme, 30°C, 1 h, stable at) [Furukawa 2014]
Thermal stability in Fusobacterium nucleatum subsp. nucleatum: 39 °C (purified recombinant His-tagged enzyme, pH 8.0, stable up to) [Furukawa 2014]
Crystal structure in Fusobacterium nucleatum subsp. nucleatum: comparison of the apo and ternary complex structures of Fusobacterium nucleatum FnLDH and Escherichia coli EcLDH and Pseudomonas aeruginosa PaLDH. FnLDH and EcLDH exhibit positive cooperativity in substrate binding, and PaLDH shows negatively cooperative substrate binding. The three enzymes consistently form homotetrameric structures with three symmetric axes, the P-, Q-, and R-axes, which allows apo-FnLDH and EcLDH to form wide intersubunit contact surfaces between the opened catalytic domains of the two Q-axis-related subunits in coordination with their asymmetric and distorted quaternary structures. apo-PaLDH possesses a highly symmetrical quaternary structure and partially closed catalytic domains that are favorable for initial substrate binding and forms virtually no intersubunit contact surface between the catalytic domains [Furukawa 2018]
Cloning in Fusobacterium nucleatum subsp. nucleatum: gene fn0511, recombinant expression of His-tagged enzyme in Escherichia coli strain Rosetta2 (DE3) [Furukawa 2014]
Purification in Fusobacterium nucleatum subsp. nucleatum: recombinant His-tagged enzyme from Escherichia coli strain Rosetta2 (DE3) by two different steps of affinity chromatography, and ultrafiltration [Furukawa 2014]
Names used in Fusobacterium nucleatum subsp. nucleatum: D-LDH [Furukawa 2014]; FN0511 [Furukawa 2014, Furukawa 2018]; FNLDH [Furukawa 2014]

Protein in Pseudomonas aeruginosa: ldhA (Q9I530) [Furukawa 2014, Furukawa 2018]
Reaction and mechanism in Pseudomonas aeruginosa: (R)-lactate + NAD+ = pyruvate + NADH + H+ (allosteric mechanism) [Furukawa 2014]
Natural substrates and products in Pseudomonas aeruginosa: pyruvate + NADH + H+ <=> (R)-lactate + NAD+ [Furukawa 2014]
Substrates and products in Pseudomonas aeruginosa: 2-oxobutyrate + NADH + H+ <=> 2-hydroxybutyrate + NAD+ [Furukawa 2014]; 2-oxocaproate + NADH + H+ <=> 2-hydroxycaproate + NAD+ [Furukawa 2014]; 2-oxoisocaproate + NADH + H+ <=> 2-hydroxyisocaproate + NAD+ [Furukawa 2014]; 2-oxovalerate + NADH + H+ <=> 2-hydroxyvalerate + NAD+ [Furukawa 2014]; glyoxylate + NADH + H+ <=> hydroxyacetate + NAD+ [Furukawa 2014]; hydroxypyruvate + NADH + H+ <=> glycerate + NAD+ [Furukawa 2014]; the enzyme PALDH exhibits high substrate specificity toward pyruvate. Poor activity with hydroxyphenylpyruvate and 2-oxoisovalerate [Furukawa 2014]; oxaloacetate + NADH + H+ <=> malate + NAD+ [Furukawa 2014]; phenylpyruvate + NADH + H+ <=> D-phenyllactate + NAD+ [Furukawa 2014]
Cofactors in Pseudomonas aeruginosa: NAD+ [Furukawa 2014]; NADH [Furukawa 2014]
Metals and ions in Pseudomonas aeruginosa: Mg2+ (activates) [Furukawa 2014]
Activators (+) in Pseudomonas aeruginosa: fructose 1,6-bisphosphate (required) [Furukawa 2014]
Inhibitors (-) in Pseudomonas aeruginosa: glyoxylate [Furukawa 2014]; Hydroxypyruvate [Furukawa 2014]; oxamate (inhibits the catalytic reaction of PALDH in a mixed--type manner at pH 7.0, but markedly enhances the enzyme reaction at low concentration through canceling of the apparent homotropic cooperativity at pH 8.0) [Furukawa 2014]; pyruvate [Furukawa 2014]
Ki in Pseudomonas aeruginosa: inhibition kinetics [Furukawa 2014]; 1.8 mM for pyruvate (pH 7.0, 30°C, recombinant enzyme) [Furukawa 2014]; 19 mM for Hydroxypyruvate (pH 7.0, 30°C, recombinant enzyme) [Furukawa 2014]; 20 mM for pyruvate (pH 8.0, 30°C, recombinant enzyme, with Mg2+) [Furukawa 2014]; 44 mM for glyoxylate (pH 7.0, 30°C, recombinant enzyme) [Furukawa 2014]
KM in Pseudomonas aeruginosa: kinetics and allosteric mechanism of D-LDHs, overview. The enzyme shows a hyperbolic shaped pyruvate saturation curve below pH 6.5, and shows negative cooperativity in the pyruvate saturation curve above pH 7.5 [Furukawa 2014]; 0.019 mM for NADH (pH 7.0, 30°C, recombinant enzyme) [Furukawa 2014]; 0.035 mM for NADH (pH 8.0, 30°C, recombinant enzyme, with or without fructose 1,6-bisphosphate and Mg2+) [Furukawa 2014]; 0.1 mM for pyruvate (pH 7.0, 30°C, recombinant enzyme) [Furukawa 2014]; 0.36 mM for pyruvate (pH 8.0, 30°C, recombinant enzyme, with Mg2+) [Furukawa 2014]; 0.64 mM for 2-oxobutyrate (pH 7.0, 30°C, recombinant enzyme) [Furukawa 2014]; 0.85 mM for pyruvate (pH 8.0, 30°C, recombinant enzyme, with fructose 1,6-bisphosphate) [Furukawa 2014]; 1.2 mM for pyruvate (pH 8.0, 30°C, recombinant enzyme) [Furukawa 2014]; 1.7 mM for oxaloacetate (pH 7.0, 30°C, recombinant enzyme) [Furukawa 2014]; 3 mM for Hydroxypyruvate (pH 7.0, 30°C, recombinant enzyme) [Furukawa 2014]; 4 mM for 2-oxovalerate (pH 7.0, 30°C, recombinant enzyme) [Furukawa 2014]; 5.8 mM for 2-oxocaproate (pH 7.0, 30°C, recombinant enzyme) [Furukawa 2014]; 6.8 mM for glyoxylate (pH 7.0, 30°C, recombinant enzyme) [Furukawa 2014]; 7.1 mM for phenylpyruvate (pH 7.0, 30°C, recombinant enzyme) [Furukawa 2014]; 12 mM for 2-oxoisocaproate (pH 7.0, 30°C, recombinant enzyme) [Furukawa 2014]
kcat in Pseudomonas aeruginosa: 18 s-1 for phenylpyruvate (pH 7.0, 30°C, recombinant enzyme) [Furukawa 2014]; 39 s-1 for 2-oxoisocaproate (pH 7.0, 30°C, recombinant enzyme) [Furukawa 2014]; 69 s-1 for 2-oxovalerate (pH 7.0, 30°C, recombinant enzyme) [Furukawa 2014]; 100 s-1 for 2-oxobutyrate (pH 7.0, 30°C, recombinant enzyme) [Furukawa 2014]; 160 s-1 for 2-oxocaproate (pH 7.0, 30°C, recombinant enzyme) [Furukawa 2014]; 240 s-1 for pyruvate (pH 8.0, 30°C, recombinant enzyme) [Furukawa 2014]; 240 s-1 for pyruvate (pH 8.0, 30°C, recombinant enzyme, with fructose 1,6-bisphosphate) [Furukawa 2014]; 270 s-1 for NADH (pH 8.0, 30°C, recombinant enzyme, with or without fructose 1,6-bisphosphate and Mg2+) [Furukawa 2014]; 290 s-1 for pyruvate (pH 8.0, 30°C, recombinant enzyme, with Mg2+) [Furukawa 2014]; 310 s-1 for NADH (pH 7.0, 30°C, recombinant enzyme) [Furukawa 2014]; 400 s-1 for pyruvate (pH 7.0, 30°C, recombinant enzyme) [Furukawa 2014]; 410 s-1 for oxaloacetate (pH 7.0, 30°C, recombinant enzyme) [Furukawa 2014]; 420 s-1 for Hydroxypyruvate (pH 7.0, 30°C, recombinant enzyme) [Furukawa 2014]; 880 s-1 for glyoxylate (pH 7.0, 30°C, recombinant enzyme) [Furukawa 2014]
kcat/KM in Pseudomonas aeruginosa: 2.6 mM-1 s-1 for phenylpyruvate (pH 7.0, 30°C, recombinant enzyme) [Furukawa 2014]; 3.2 mM-1 s-1 for 2-oxoisocaproate (pH 7.0, 30°C, recombinant enzyme) [Furukawa 2014]; 18 mM-1 s-1 for 2-oxovalerate (pH 7.0, 30°C, recombinant enzyme) [Furukawa 2014]; 27 mM-1 s-1 for 2-oxocaproate (pH 7.0, 30°C, recombinant enzyme) [Furukawa 2014]; 130 mM-1 s-1 for glyoxylate (pH 7.0, 30°C, recombinant enzyme) [Furukawa 2014]; 140 mM-1 s-1 for Hydroxypyruvate (pH 7.0, 30°C, recombinant enzyme) [Furukawa 2014]; 150 mM-1 s-1 for 2-oxobutyrate (pH 7.0, 30°C, recombinant enzyme) [Furukawa 2014]; 200 mM-1 s-1 for pyruvate (pH 8.0, 30°C, recombinant enzyme) [Furukawa 2014]; 230 mM-1 s-1 for oxaloacetate (pH 7.0, 30°C, recombinant enzyme) [Furukawa 2014]; 280 mM-1 s-1 for pyruvate (pH 8.0, 30°C, recombinant enzyme, with fructose 1,6-bisphosphate) [Furukawa 2014]; 820 mM-1 s-1 for pyruvate (pH 8.0, 30°C, recombinant enzyme, with Mg2+) [Furukawa 2014]; 4000 mM-1 s-1 for pyruvate (pH 7.0, 30°C, recombinant enzyme) [Furukawa 2014]; 7700 mM-1 s-1 for NADH (pH 8.0, 30°C, recombinant enzyme) [Furukawa 2014]; 7700 mM-1 s-1 for NADH (pH 8.0, 30°C, recombinant enzyme, with Mg2+) [Furukawa 2014]; 7800 mM-1 s-1 for NADH (pH 8.0, 30°C, recombinant enzyme, with fructose 1,6-bisphosphate) [Furukawa 2014]; 17000 mM-1 s-1 for NADH (pH 7.0, 30°C, recombinant enzyme) [Furukawa 2014]
Function in Pseudomonas aeruginosa: evolution (although both types of enzymes, NAD-dependent D- and L-lactate dehydrogenases (D-LDH, EC 1.1.1.28; and L-LDH, EC 1.1.1.27) catalyze identical reactions except for the distinct chirality of the lactate product, they are evolutionarily distinct from each other. Allosteric mechanism of D-LDHs, overview) [Furukawa 2014]; metabolism (the enzyme acts at the last step of the glycolytic pathway under anaerobic conditions) [Furukawa 2014]
Subunits in Pseudomonas aeruginosa: homotrimer (4 * 37800, about, sequence calculation) [Furukawa 2014]
Molecular weight in Pseudomonas aeruginosa: 37800 Da [Furukawa 2014]; 120000 Da (recombinant His-tagged enzyme, gel filtration) [Furukawa 2014]
pH optimum in Pseudomonas aeruginosa: 7-8 (assay at) [Furukawa 2014]
Temperature optimum in Pseudomonas aeruginosa: 30 °C (assay at) [Furukawa 2014]
pH stability in Pseudomonas aeruginosa: 4-8 (purified recombinant His-tagged enzyme, 30°C, 1 h, stable at) [Furukawa 2014]
Thermal stability in Pseudomonas aeruginosa: 57 °C (purified recombinant His-tagged enzyme, pH 5.0, stable up to) [Furukawa 2014]
Crystal structure in Pseudomonas aeruginosa: comparison of the apo and ternary complex structures of Fusobacterium nucleatum FnLDH and Escherichia coli EcLDH and Pseudomonas aeruginosa PaLDH. FnLDH and EcLDH exhibit positive cooperativity in substrate binding, and PaLDH shows negatively cooperative substrate binding. The three enzymes consistently form homotetrameric structures with three symmetric axes, the P-, Q-, and R-axes, which allows apo-FnLDH and EcLDH to form wide intersubunit contact surfaces between the opened catalytic domains of the two Q-axis-related subunits in coordination with their asymmetric and distorted quaternary structures. apo-PaLDH possesses a highly symmetrical quaternary structure and partially closed catalytic domains that are favorable for initial substrate binding and forms virtually no intersubunit contact surface between the catalytic domains [Furukawa 2018]
Cloning in Pseudomonas aeruginosa: gene pa0927, recombinant expression of His-tagged enzyme in Escherichia coli strain Rosetta2 (DE3) [Furukawa 2014]
Purification in Pseudomonas aeruginosa: recombinant His-tagged enzyme from Escherichia coli strain Rosetta2 (DE3) by two different steps of affinity chromatography, and ultrafiltration [Furukawa 2014]
Names used in Pseudomonas aeruginosa: D-LDH [Furukawa 2014]; PA0927 [Furukawa 2014]; PALDH [Furukawa 2014]; LdhA [Furukawa 2018]

References:
[Garvie 1980] Garvie, E.I. Bacterial lactate dehydrogenases (1980), Microbiol. Rev., 44, 106-139.
[Le Bras 1991] Le Bras, G.; Garel, J.R. Properties of D-lactate dehydrogenase from Lactobacillus bulgaricus: a possible different evolutionary origin for the D- and L-lactate dehydrogenases (1991), FEMS Microbiol. Lett., 79, 89-93.
[Kochhar 1992a] Kochhar, S.; Hunziker, P.E.; Leong-Morgenthaler, P.; Hottinger, H. Primary structure, physicochemical properties, and chemical modification of NAD+-dependent D-lactate dehydrogenase. Evidence for the presence of Arg-235, His-303, Tyr-101, and Trp-19 at or near the active site (1992), J. Biol. Chem., 267, 8499-8513.
[Kochhar 1992b] Kochhar, S.; Chuard, N.; Hottinger, H. Cloning and overexpression of the Lactobacillus bulgaricus NAD(+)-dependent D-lactate dehydrogenase gene in Escherichia coli: purification and characterization of the recombinant enzyme (1992), Biochem. Biophys. Res. Commun., 185, 705-712.
[Kochhar 2000] Kochhar, S.; Lamzin, V.S.; Razeto, A.; Delley, M.; Hottinger, H.; Germond, J.E. Roles of His205, His296, His303 and Asp259 in catalysis by NAD+-specific D-lactate dehydrogenase (2000), Eur. J. Biochem., 267, 1633-1639.
[Nessler 1994] Nessler, S.; Le Bras, G.; Le Bras, G.; Garel, J.R. Crystallization of D-lactate dehydrogenase from Lactobacillus bulgaricus (1994), J. Mol. Biol., 235, 370-371.
[Kochhar 1992c] Kochhar, S.; Chuard, N.; Hottinger, H. Glutamate 264 modulates the pH dependence of the NAD(+)-dependent D-lactate dehydrogenase (1992), J. Biol. Chem., 267, 20298-20301.
[Razeto 2002] Razeto, A.; Kochhar, S.; Hottinger, H.; Dauter, M.; Wilson, K.S.; Lamzin, V.S. Domain closure, substrate specificity and catalysis of D-lactate dehydrogenase from Lactobacillus bulgaricus (2002), J. Mol. Biol., 318, 109-119.
[Furukawa 2014] Furukawa, N.; Miyanaga, A.; Togawa, M.; Nakajima, M.; Taguchi, H. Diverse allosteric and catalytic functions of tetrameric D-lactate dehydrogenases from three Gram-negative bacteria (2014), AMB Express, 4, 76.
[Wang 2014] Wang, L.; Cai, Y.; Zhu, L.; Guo, H.; Yu, B. Major role of NAD-dependent lactate dehydrogenases in the production of L-lactic acid with high optical purity by the thermophile Bacillus coagulans (2014), Appl. Environ. Microbiol., 80, 7134-7141.
[Sheng 2014] Sheng, B.; Zheng, Z.; Lv, M.; Zhang, H.; Qin, T.; Gao, C.; Ma, C.; Xu, P. Efficient production of (R)-2-hydroxy-4-phenylbutyric acid by using a coupled reconstructed D-lactate dehydrogenase and formate dehydrogenase system (2014), PLoS ONE, 9, e104204.
[Zheng 2013] Zheng, Z.; Sheng, B.; Gao, C.; Zhang, H.; Qin, T.; Ma, C.; Xu, P. Highly stereoselective biosynthesis of (R)-alpha-hydroxy carboxylic acids through rationally re-designed mutation of D-lactate dehydrogenase (2013), Sci. Rep., 3, 3401.
[Huang 2017] Huang, Y.; You, C.; Liu, Z. Cloning of D-lactate dehydrogenase genes of Lactobacillus delbrueckii subsp. bulgaricus and their roles in D-lactic acid production (2017), 3 Biotech, 7, 194 .
[Lawton 2018] Lawton, J.A.; Prescott, N.A.; Lawton, P.X. From gene to structure Lactobacillus bulgaricus D-lactate dehydrogenase from yogurt as an integrated curriculum model for undergraduate molecular biology and biochemistry laboratory courses (2018), Biochem. Mol. Biol. Educ., 46, 270-278 .
[Furukawa 2018] Furukawa, N.; Miyanaga, A.; Nakajima, M.; Taguchi, H. Structural basis of sequential allosteric transitions in tetrameric D-lactate dehydrogenases from three Gram-negative bacteria (2018), Biochemistry, 57, 5388-5406 .